MNXR120451: reaction in the MetaNetX namespace

Reaction: 8-O-methyl-13-carboxynorjavanicin (MNXM163699) + H(+) (MNXM1) = 8-O-methyl-fusarubinlactone (MNXM164399)
Mass and charge balanced.
Compounds:
- 8-O-methyl-13-carboxynorjavanicin (MNXM163699; metacycM:CPD-18190), C16H13O8, charge -1, SMILES COC1=CC(OC)=C(O)C2=C1C(=O)C(C(=O)[O-])=C(CC(C)=O)C2=O
- H(+) (MNXM1; mnx:PROTON), H, charge 1, SMILES [H+]
- 8-O-methyl-fusarubinlactone (MNXM164399; metacycM:CPD-18197), C16H14O8, charge 0, SMILES COC1=CC(OC)=C(O)C2=C1C(=O)C1=C(CC(C)(O)OC1=O)C2=O

The same reaction in each source database:
- MetaCyc RXN-16865: 8-O-methyl-13-carboxynorjavanicin + H+ => 8-O-methyl-fusarubinlactone
- ModelSEED rxn47110: H+ + 8-O-methyl-13-carboxynorjavanicin = 8-O-methyl-fusarubinlactone
